Organism: Mycobacterium marinum (strain ATCC BAA-535 / M)

Member: Phosphoenolpyruvate transferase, gene fbiA (MMAR_1281), UniProt B2HEN2, EC 2.7.8.28
  enolpyruvoyl-2-diphospho-5'-guanosine + 7,8-didemethyl-8-hydroxy-5-deazariboflavin = dehydro coenzyme F420-0 + GMP + H(+) [RHEA:27510]
  Cofactors: Mg(2+)
  Function: Catalyzes the transfer of the phosphoenolpyruvate moiety from enoylpyruvoyl-2-diphospho-5'-guanosine (EPPG) to 7,8-didemethyl-8-hydroxy-5-deazariboflavin (FO) with the formation of dehydro coenzyme F420-0 and GMP.
  Evidence for the pathway: by sequence model
Member: Phosphoenolpyruvate guanylyltransferase, gene fbiD (MMAR_1731), UniProt B2HII6, EC 2.7.7.105
  phosphoenolpyruvate + GTP + H(+) = enolpyruvoyl-2-diphospho-5'-guanosine + diphosphate [RHEA:30519]
  Function: Guanylyltransferase that catalyzes the activation of phosphoenolpyruvate (PEP) as enolpyruvoyl-2-diphospho-5'-guanosine, via the condensation of PEP with GTP. It is involved in the biosynthesis of coenzyme F420, a hydride carrier cofactor.
  Evidence for the pathway: by sequence model

Pathway: coenzyme F420 biosynthesis (cofactor biosynthesis) in Mycobacterium marinum (strain ATCC BAA-535 / M).
